Regulon: SIR3 regulon
Organism: Saccharomyces cerevisiae S288c
Source: YEASTRACT+
Targets: 865 genes: 0 with DNA binding evidence, 865 with expression evidence, 0 with both
Sign: positive means that the factor raises the gene's expression
Systematic name: YLR442C
Product: chromatin-silencing protein SIR3

Microarray analysis - WT vs TF Deletion (indirect evidence; Reimand 2010, PMID 20385592). Strain BY4741; S288C; R1158. Condition: Standard YPD conditions Dataset ewxtracted from The Longhorn Array Database (LAD). Transcription factor gene deletion. Genes negatively regulated (352):
PHO5, YBR099C, ECM31, YBR206W, OM14, THI2, SUL1, COS2, HMLALPHA2, HMLALPHA1, YCL065W, SPS22, BIK1, YCL023C, YCR022C, PMP1, RIM1, RPS14A, RBK1, MATALPHA2, MATALPHA1, YCR041W, TAF2, TVS1, HMRA2,
YCR097W-A, MRPL11, ASF2, CDC36, LDB17, RPP1B, NUP84, YDL109C, RPP1A, AHK1, CBS1, NPC2, MTF2, YDL023C, GPM2, RPS11A, VMS1, TPI1, YDR053W, RPS13, SED1, AFR1, CCW22, SDH4, YDR203W,
COQ4, MSS4, PRP42, YAP6, DIN7, PMP3, PHM6, ATP5, LSM6, CIN10, YDR417C, RPL12B, SSN2, UTP6, GUK1, PHO8, GRX2, YDR544C, CAN1, NPR2, SOM1, HHY1, HYP2, MCM3, SPF1,
YEL028W, VMA3, SNU13, WBP1, MNN1, NTF2, YER010C, TIR1, HEM14, FAA2, SBH2, ERG28, HMF1, ICL1, VTC1, PTC2, IES5, AIM11, YER097W, COM2, YER188W, YFL063W, COS4, CSS2, CDC26,
PRE4, HXK1, COS12, BRR6, HAP2, YGL230C, KIP3, YGL214W, VAM7, YGL188C, COX4, ATG1, YGL152C, DST1, RPL30, CGR1, PGD1, PRP18, NMA2, RPS25A, MSP1, POP6, PEF1, ERG25, SPT4,
YGR064W, SLX9, CLD1, YGR139W, ECL1, YGR164W, QCR9, CRH1, YCH1, TDA10, YGR226C, DIE2, SPG1, RAD2, MAL12, COS6, COS8, DUR3, RPL14B, QCR10, RPS27B, YHR049C-A, IGO2, SPL2, ARO9,
REC104, YHR180W, SVP26, YHR214W, CSS1, COA1, GUT2, ESL1, RPL40A, RPL16A, QDR2, DPH1, RSM25, EMA17, TIR3, YPS6, YIR042C, YIR043C, YIR044C, RCY1, RPS14B, KRE9, TPK1, TIM17, PBS2,
GSM1, LSB6, MRPL49, SYS1, GPI14, YJR023C, RAD26, YJR037W, VPS55, ANB1, CYC1, ISY1, RAD7, RPA12, ARP3, RPL43B, JJJ3, SOD1, THI11, YJR162C, CBT1, ACP1, YKL177W, NNK1, SDH3,
YKL118W, ABF1, SEG2, CWP2, CWP1, TMA19, RPL14A, FPT1, RQT4, GMH1, TRK2, RPS21A, PAM17, FLO10, YLL067C, ISA1, EMC6, RLP24, LAM6, LCL2, CCW12, YLR124W, SHH4, COQ9, QRI5,
BNA5, YLR232W, RPS28B, YLR280C, RSO55, ATP14, YLR297W, EXG1, CDA2, ATG39, SPO77, RPL26A, ATG33, RPS22B, FBP1, RPS29A, CCW14, COX8, YLR415C, YLR416C, DIF1, CAR2, HMG2, COS3, YML090W,
YML089C, YML084W, RPL6A, PIF1, SML1, SPC2, APT1, MRPL39, MSS1, RCH1, ARG80, YPK2, REC114, TPP1, SPG5, ERG2, ADH2, ERR3, YMR326C, YNL337W, COS1, THI12, YGP1, FPR1, TOM7,
RPL16B, COX5A, YNR066C, YNR077C, HPF1, YGK3, SMF1, RPL18A, MSN1, YOL085C, SDH5, RPS15, RPP2A, MIM1, TIR4, YOR024W, TOM6, YOR082C, KTR1, RPS28A, GLN4, MED4, ODC2, MCP1, YOR268C,
TIM18, YOR314W, YOR318C, YOR392W, ATP15, VMA11, YPL229W, RPL1A, SAR1, CSM4, UIP4, YPL142C, MEI5, CQD1, MGR2, YPL077C, GRX5, MRX11, YOP1, NHP6A, QCR2, PEX22, SPC72, LDS1, PAU7,
DFP2, YAR053W, YAR066W, YAR068W, BNA4, AVT5, RPL23A, SKT5, CMC2, STU1, DSF2, GRX7, GIP1, ZTA1, FMP23, RPS11B, REB1, YBR051W, NET1, YJL064W, YJL043W, ECM19, YCL074W, YCL075W, YJL114W,
YPR137C-B, YAL069W

Microarray analysis - WT vs TF Deletion (indirect evidence; Reimand 2010, PMID 20385592). Strain BY4741; S288C; R1158. Condition: Standard YPD conditions Dataset ewxtracted from The Longhorn Array Database (LAD). Transcription factor gene deletion. Genes positively regulated (513):
GRS1, OPY1, MAK5, SUP45, CNS1, ICS2, AMN1, EXO5, DTR1, SMP1, KTR3, AME1, YBR242W, ISW1, RRT2, ENP1, YPT10, PPS1, APM3, VBA2, SRO9, FUS1, BUD3, PGS1, YCR018C-A,
RRP43, PWP2, YPD1, HO, GCS1, SHS1, HEM3, TRM8, NUS1, GLT1, YDL162C, STE7, SAS10, YDL129W, KIN28, GET3, SYO1, NAT1, PUS9, MAF1, MIX14, YDR034C-A, BMH2, STE5, TRS85,
TRM1, SAC6, FIN1, SAN1, SAC3, ACL4, TRM82, CDC1, YDR187C, HST4, UME6, YDR239C, BUD26, CIA1, YDR269C, RNH202, PRO1, CFT1, RSC3, GIC2, SWA2, YDR340W, SVF1, SBE2, MOR1,
STE14, PFA5, MFA1, RAD23, RIP1, EDC3, GCD11, SMB1, TPA1, GDI1, YER138W-A, UBP3, OXA1, SNZ3, EMP47, GYP8, STE2, NIC96, UBP6, RSC8, MNT2, YGL193C, ROK1, YGL159W, CEG1,
PRP43, TAF6, NSA1, CUE3, MLC1, DBP3, AFT1, PYC1, AGA2, MCY1, KSS1, RME1, LST7, ENV11, DBF2, NOP7, SRB5, YGR122C-A, SKN1, ENP2, YGR153W, RBG2, ZPR1, SDA1, APL6,
CWC22, TCD1, GPA1, ARG4, STE12, GGA2, YHR112C, BZZ1, ORC6, YCK1, YHR145C, CRP1, PRP8, PPX1, AXL2, FIS1, YIL060W, ULP2, BAR1, PRI1, DSN1, YJL220W, MNN5, ATP12, SET2,
SSY5, RPA34, LSM1, MTC1, NOP9, RBH2, URB2, KCH1, STE18, YJR087W, RSF2, YJR128W, SRY1, FAT3, ASH1, PRS1, SNU114, DBR1, RPT1, AAT1, SMY1, DCW1, YKL030W, RAM2, PUT3,
VPS1, ALY1, YKR073C, YKR075C, VBA5, YLL037W, SED5, ADE16, AFB1, YLR041W, NFG1, MLO50, MNL2, REX2, FRS1, PET309, SIC1, ARP6, KIN2, HRT3, ICT1, YLR101C, HOG1, CFT2, APC2,
DIP2, ACF2, YLR152C, CBF5, YLR177W, TOS4, ATG26, PWP1, NOP56, HRD3, SEC13, ECM22, HAP1, NEJ1, MCM5, MMS22, YLR334C, GAS2, YLR345W, ADE13, MDM30, VPS33, AFG2, DUS3, CDC73,
MAG2, CNA1, TSR2, SIR3, FPR4, SST2, YLR458W, YML119W, ARG81, YML096W, RAD10, UTP14, TUB1, TDA9, POB3, NDC1, CVM2, SPT5, YML003W, VRL1, FMS1, MSN2, YMR046W-A, ERB1, YMR075C-A,
MUB1, STO1, SAS2, RRB1, TIF34, YMR158C-A, MLH1, CEP3, EAR1, DDR48, YMR173W-A, SSO2, RTP1, DML1, EFR3, CEF1, SCJ1, GAS3, ERG8, UBP8, TAF7, RRP5, RNA1, BCH1, FAA4,
HOR7, YMR262W, RCE1, DSK2, FCP1, NGL2, DSS1, HAS1, YMR290W-A, TDA1, HER2, LCB1, ADE4, SCW10, NIP1, UPA2, YMR317W, YMR321C, RPD3, PHA2, ATP11, SKP2, KRI1, POP3, YNL266W,
DSL1, MRPL17, RAD50, RPA49, KEX2, YNL234W, MGS1, RTT106, CHS1, RHO5, YCK2, YNL146W, AAH1, YNL140C, KRE33, DCP2, TCB2, NIS1, FKH2, VAC7, SLM2, BDP1, VPS27, LRO1, URK1,
ZNG1, ABZ1, DBP6, MRX15, AGA1, BRE5, HOL1, BDS1, MED7, YOL134C, MCH4, YOL106W, WSC3, NDJ1, WRS1, MDM20, PSK2, YOL013W-A, RRP6, SLG1, BUB3, CRS5, HIR2, WHI2, DBP5,
ETT1, NOB1, LPL1, CKA2, MSA1, UFE1, PTC5, RTC5, SPP2, GAC1, NPT1, STE4, DSC3, SEC63, OSW1, TRE2, GCD1, YTM1, MOD5, RRG7, SNU66, NOP58, GNT1, FRT1, MYO2,
RPA190, YOR342C, REV1, MNE1, MSC6, GDS1, MRS6, NDD1, ATF1, SAM4, CLN2, VIK1, RKM1, HRR25, RSA1, MIY2, POS5, MRN1, MEX67, MLH3, SVS1, PRM4, TFB2, VPS30, IDI1,
SYH1, ELP3, SEN54, GCR1, RGL1, TIM50, LCL1, KTR6, MNN9, DIG1, NOP4, SSN3, MET31, SVL3, SWI1, PDH1, YPR002C-A, SUT2, CCL1, YPR027C, NTO1, TIF5, PUF2, SEC8, NOT5,
YPR123C, SPN1, URN1, RBG1, ERP2, ADE1, KIN3, FLO1, YAR062W, YBL107W-A, YBL077W, AST1, UBP13, SHP1, PTC3, SAS3, PIN4, YBL036C, NCL1, FUS3, UTP20, YBR012C, QDR3, CNM1, TEC1,
TOK1, MTR4, GYP6, YAR009C, YCL019W, YDR034C-C, YDR098C-A, YDR170W-A, YDR210C-C, YDR210W-A, CSH1, YDR316W-A, YDR365W-B, YDR365W-A, YER138C, YER137C-A, YER159C-A, YGR038C-A, YAR010C, YGR027W-A, YGR161C-C, YHL009W-B, YIL080W, YJR027W, YJR028W,
YJR026W, YLR035C-A, YLR157C-A, YLR227W-A, YLR256W-A, YLR410W-A, YML040W, YMR045C, YNL284C-A, YNL054W-A, YOL103W-B, YOL103W-A, YOR142W-B, YOR192C-A, YOR343W-B, YOR343W-A, YPL257W-A, YPL257W-B, YPL060C-A, YBL005W-A, YBR012W-A, YBL101W-A, YBR012W-B, YCL020W, YDR261W-A,
YFL002W-B, YGR161W-A, YGR161W-B, YHR214C-B, YHR214C-C, YJR029W, YLR410W-B, YML045W-A, YMR046C, YMR050C, YMR051C, YOR192C-B, YPR158W-B
